MNXR191073: D Fructose 1 phosphate D glyceraldehyde 3 phosphate lyase

Reaction: beta-D-fructose 1-phosphate = D-glyceraldehyde + dihydroxyacetone phosphate
Mass and charge balanced.
Compounds:
- beta-D-fructose 1-phosphate (MNXM1104787; chebi:138881), C6H11O9P, charge -2, SMILES O=P([O-])([O-])OC[C@@]1(O)O[C@H](CO)[C@@H](O)[C@@H]1O
- D-glyceraldehyde (MNXM435; chebi:17378), C3H6O3, charge 0, SMILES O=C[C@H](O)CO
- dihydroxyacetone phosphate (MNXM77; chebi:57642), C3H5O6P, charge -2, SMILES O=C(CO)COP(=O)([O-])[O-]
EC numbers: 4.1.2.13 (fructose-bisphosphate aldolase)

The same reaction in each source database:
- BiGG FBA2 (D Fructose 1 phosphate D glyceraldehyde 3 phosphate lyase): Dihydroxyacetone phosphate + D-Glyceraldehyde = D-Fructose 1-phosphate
- BiGG FPGPL (D-Fructose 1-phosphate D-glyceraldehyde-3-phosphate-lyase): Dihydroxyacetone phosphate + D-Glyceraldehyde = D-Fructose 1-phosphate
- KEGG R02568 (D-fructose 1-phosphate D-glyceraldehyde-3-phosphate-lyase): D-Fructose 1-phosphate <=> Glycerone phosphate + D-Glyceraldehyde
- MetaCyc RXN-8631: beta-D-fructofuranose 1-phosphate <=> glycerone phosphate + D-glyceraldehyde
- Rhea 30851: beta-D-fructose 1-phosphate = D-glyceraldehyde + dihydroxyacetone phosphate
- SABIO-RK 274: D-Fructose 1-phosphate = Glycerone phosphate + D-Glyceraldehyde
- ModelSEED rxn01870 (D-Fructose 1-phosphate D-glyceraldehyde-3-phosphate-lyase; D-Fructose1-phosphateD-glyceraldehyde-3-phosphate-lyase; D-fructose 1-phosphate D-glyceraldehyde-3-phosphate-lyase; R02568): D-fructose-1-phosphate = Glycerone-phosphate + D-Glyceraldehyde
- ModelSEED rxn25046 (RXN-8631.d; D-Fructose 1-phosphate D-glyceraldehyde-3-phosphate-lyase; D-Fructose1-phosphateD-glyceraldehyde-3-phosphate-lyase; D-fructose 1-phosphate D-glyceraldehyde-3-phosphate-lyase): D-fructose-1-phosphate = Glycerone-phosphate + D-Glyceraldehyde
- ModelSEED rxn28406 (RXN-8631.m; D-Fructose 1-phosphate D-glyceraldehyde-3-phosphate-lyase; D-Fructose1-phosphateD-glyceraldehyde-3-phosphate-lyase; D-fructose 1-phosphate D-glyceraldehyde-3-phosphate-lyase): D-fructose-1-phosphate = Glycerone-phosphate + D-Glyceraldehyde
- ModelSEED rxn38459 (RXN-8631.e; D-Fructose 1-phosphate D-glyceraldehyde-3-phosphate-lyase; D-Fructose1-phosphateD-glyceraldehyde-3-phosphate-lyase; D-fructose 1-phosphate D-glyceraldehyde-3-phosphate-lyase): D-fructose-1-phosphate = Glycerone-phosphate + D-Glyceraldehyde
